RIDA (heat-responsive protein 12)
Signalling relations curated in SPIKE. Organism: Homo sapiens.

- Interacts with: TRAF6 (Y2H) [PMID 17145710, 17353931]; KPNA6 (IP) [PMID 16713569]; FTSJ1 (Y2H) [PMID 17145710, 17353931]; KPNA5 (IP) [PMID 16713569]